Naloxone
Cavia porcellus, Comparative Toxicogenomics Database, MeSH D009270

Effects on cell and tissue processes:
- Naloxone inhibits the reaction [Morphine results in increased negative regulation of excitatory postsynaptic potential], in Ileum, Myocytes, Smooth Muscle (PMID 6259338)
